SUF7 (SGD:S000006684)
Organism: Saccharomyces cerevisiae S288C
Type: Gene Ontology causal activity model

Annotated activities:
- SUF7 acts in translational elongation [curator inference: PMID 9023104]
- SUF7 has triplet codon-amino acid adaptor activity [match to sequence model: PMID 9023104]
Other statements:
- SUF7 (located in cytosol) [curator inference: PMID 9023104]